(+)-Epicubenol
KEGG compound C19744

[Properties]
Formula: C15H26O
Exact mass: 222.1984
Mol weight: 222.37

[Reactions]
trans,trans-Farnesyl diphosphate + H2O <=> (+)-Epicubenol + Diphosphate (R09617, EC 4.2.3.64)

[Classification]
Phytochemical compounds > Terpenoids > Sesquiterpenoids (C15) > Others

[Cross-references]
PubChem: 135626211
KNApSAcK: C00020146 C00029421
